Pathway figure: Manipulation of GABAergic Steroids: Sex Differences in the Effects on Alcohol Drinking- and Withdrawal-Related Behaviors
Paper: Manipulation of GABAergic Steroids: Sex Differences in the Effects on Alcohol Drinking- and Withdrawal-Related Behaviors. Deborah A. Finn, et al. Horm Behav. ;57(1):12. PMC2813380, F1

Caption: Depicted is the biosynthetic pathway for ALLO, 5α-THDOC, and androstanediol, which are potent positive modulators of GABAA receptors and are formed from the two step reduction of the parent steroids, progesterone, deoxycorticosterone, and testosterone, respectively. The rate-limiting enzyme in GABAergic steroid biosynthesis is 5a-reductase. Also depicted are the sulfated derivatives of pregnenolone and DHEA, which are negative modulators of GABAA receptors, and corticosterone, which has been shown to have excitatory effects. The broken lines indicate that 17-OH pregnenolone and 17-OH progesterone are omitted from the figure in the formation of DHEA and androstenedione, respectively.Abbreviations: DHEA, dehydroepiandrosterone; DHDOC, dihydrodeoxycorticosterone; THDOC, tetrahydrodeoxycorticosterone; DHP, dihydroprogesterone; DHT, dihydrotestosterone; 3α-HSD, 3α-hydroxysteroid dehydrogenase. (Adapted from )
